# Pancreatic cancer
Organism: Homo sapiens
Source: UniProt tissue, tissue

Members (8):
- ARHGAP27, FAT2, HES2, KIF12, LRRC26, MAGEC2, MGAT4A, MGAT4B